SLC8A3: pathway-derived functional interactions
Reactome functional interaction network. Organism: Homo sapiens.

SLC8A3 is acted on by [activation] SRI.
SLC8A3 is functionally linked, without direction, to [same complex] AKAP1.
SLC8A3 is functionally linked, without direction, to [same reaction] CALM3.